Relations of Homo sapiens LINC01530 in Comparative Toxicogenomics Database, through Pathway Commons

LINC01530 is affected by N,N-diethyl-m-toluamide [PMID 28991164]; fipronil [PMID 28991164].